Organism: Homo sapiens
Source: DisGeNet, disease

Members (2):
1. ALDH5A1, CPT2

Category: Metabolic Disorder, Central Nervous System, Acquired